MNXR94756: 2-Acyl-sn-glycero-3-phosphoethanolamine (n-C18:1) transporter via facilitated diffusion (periplasm)

Reaction: 2-Acyl-sn-glycero-3-phosphoethanolamine (n-C18:1) [side 1] = 2-Acyl-sn-glycero-3-phosphoethanolamine (n-C18:1) [side 2]
Mass and charge balanced. Transport between compartments.
Compounds:
- 2-Acyl-sn-glycero-3-phosphoethanolamine (n-C18:1) (MNXM3449; biggM:2agpe181), C23H46NO7P, charge 0, SMILES CCCCCCC=CCCCCCCCCCC(=O)OCC(O)COP(=O)([O-])OCC[NH3+]

The same reaction in each source database:
- BiGG 2AGPE181tipp (2-Acyl-sn-glycero-3-phosphoethanolamine (n-C18:1) transporter via facilitated diffusion (periplasm)): 2-Acyl-sn-glycero-3-phosphoethanolamine (n-C18:1) [cytosol] = 2-Acyl-sn-glycero-3-phosphoethanolamine (n-C18:1) [periplasm]
